Reaction: H2O + L-Dihydroorotate <-> N-Carbamoyl-L-aspartate (SABIO-RK)

Aquifex aeolicus: dihydroorotase (EC 3.5.2.3), pyrC (O66990). Source: Aquifex aeolicus dihydroorotase: association with aspartate transcarbamoylase switches on catalytic activity (PMID 15381710).
  L-Dihydroorotate + H2O => N-Carbamoyl-L-aspartate; rate law Michaelis-Menten; recombinant; pH 8.3, 75 °C; specific enz. activity 7.333e-09 mol/s, Km(L-Dihydroorotate) 0.00303 ± 5e-05 M, kcat 13.8 ± 0.03 s^-1, concentration(L-Dihydroorotate) 1e-05 to 0.008 M, Vmax 0.000285 ± 6.667e-07 mol s^-1 g^-1
Clostridium oroticum: dihydroorotase (EC 3.5.2.3).
  H2O + L-Dihydroorotate => N-Carbamoyl-L-aspartate; rate law Competitive inhibition; pH 8; concentration(L-Dihydroorotate) 0.0012 M, Ki(Ethylenediaminetetraacetic acid) 0.0046 M, concentration(Zn2+) 0.0001 M
  N-Carbamoyl-L-aspartate => L-Dihydroorotate + H2O; rate law Competitive inhibition; pH 6.5; Ki(Ethylenediaminetetraacetic acid) 0.0062 M, concentration(Zn2+) 0.0001 M, concentration(N-Carbamoyl-L-aspartate) 0.00833 M
Clostridium oroticum: dihydroorotase (EC 3.5.2.3). Source: Dihydro-orotase from Clostridium oroticum. Purification and reversible removal of essential zinc (PMID 2864918).
  L-Dihydroorotate + H2O => N-Carbamoyl-L-aspartate; cofactor Zn2+; rate law Michaelis-Menten; pH 8; Vmax 0.0008333 katal g^-1, concentration(L-Dihydroorotate) 0 to 0.0012 M, Km(L-Dihydroorotate) 2.8e-05 M, concentration(Zn2+) 0.0001 M
  N-Carbamoyl-L-aspartate => L-Dihydroorotate + H2O; cofactor Zn2+; rate law Michaelis-Menten; pH 5.3; Vmax 0.0017 katal g^-1, concentration(N-Carbamoyl-L-aspartate) 0 to 0.00833 M, Km(N-Carbamoyl-L-aspartate) 1.5e-05 M, concentration(Zn2+) 0.0001 M
  H2O + L-Dihydroorotate => N-Carbamoyl-L-aspartate; cofactor Zn2+; rate law Michaelis-Menten; pH 8; concentration(L-Dihydroorotate) 0 to 0.0012 M, Vmax 0.0007667 katal g^-1, concentration(Zn2+) 0.0005 M, Km(L-Dihydroorotate) 2.2e-05 M
  N-Carbamoyl-L-aspartate => H2O + L-Dihydroorotate; cofactor Zn2+; rate law Michaelis-Menten; pH 5.3; concentration(Zn2+) 0.0005 M, concentration(N-Carbamoyl-L-aspartate) 0 to 0.00833 M, Km(N-Carbamoyl-L-aspartate) 1.9e-05 M, Vmax 0.001767 katal g^-1
Escherichia coli: dihydroorotase (EC 3.5.2.3), pyrC (P05020). Source: Mechanism of the dihydroorotase reaction (PMID 15610022).
  N-Carbamoyl-L-aspartate => H2O + L-Dihydroorotate; rate law Michaelis-Menten; pH 5.8; Km(N-Carbamoyl-L-aspartate) 0.0017 ± 0.0002 M, kcat/Km(N-Carbamoyl-L-aspartate) 1e+05 ± 1e+04 M^-1 s^-1, concentration(N-Carbamoyl-L-aspartate) 5e-05 to 0.02 M, kcat 160 ± 8 s^-1
  L-Dihydroorotate + H2O => N-Carbamoyl-L-aspartate; rate law Michaelis-Menten; pH 8; concentration(L-Dihydroorotate) 2.5e-05 to 0.00175 M, kcat/Km(L-Dihydroorotate) 1.2e+06 ± 1e+05 M^-1 s^-1, kcat 100 ± 1.6 s^-1, Km(L-Dihydroorotate) 8e-05 ± 1e-06 M
  N-Carbamoyl-L-aspartate => L-Dihydroorotate + H2O; rate law Michaelis-Menten; pH 5.8; kcat 25 ± 1.4 s^-1, kcat/Km(N-Carbamoyl-L-aspartate) 1600 ± 200 M^-1 s^-1, concentration(N-Carbamoyl-L-aspartate) 5e-05 to 0.02 M, Km(N-Carbamoyl-L-aspartate) 0.015 ± 0.0002 M
  H2O + L-Dihydroorotate => N-Carbamoyl-L-aspartate; rate law Michaelis-Menten; pH 8; kcat/Km(L-Dihydroorotate) 2.1e+04 ± 2000 M^-1 s^-1, kcat 15 ± 1.4 s^-1, Km(L-Dihydroorotate) 0.0007 ± 3e-05 M, concentration(L-Dihydroorotate) 2.5e-05 to 0.00175 M
  N-Carbamoyl-L-aspartate => L-Dihydroorotate + H2O; rate law Michaelis-Menten; pH 5.8; kcat/Km(N-Carbamoyl-L-aspartate) 4300 ± 100 M^-1 s^-1, kcat 8.2 ± 0.2 s^-1, concentration(N-Carbamoyl-L-aspartate) 5e-05 to 0.02 M, Km(N-Carbamoyl-L-aspartate) 0.004 ± 0.0009 M
  L-Dihydroorotate + H2O => N-Carbamoyl-L-aspartate; rate law Michaelis-Menten; pH 8; Km(L-Dihydroorotate) 0.00023 ± 6e-05 M, kcat/Km(L-Dihydroorotate) 8300 ± 100 M^-1 s^-1, kcat 1.9 ± 0.3 s^-1, concentration(L-Dihydroorotate) 2.5e-05 to 0.00175 M
  N-Carbamoyl-L-aspartate => L-Dihydroorotate + H2O
  N-Carbamoyl-L-aspartate => H2O + L-Dihydroorotate
Escherichia coli: dihydroorotase (EC 3.5.2.3), pyrC (P05020). Source: Kinetic and structural analysis of mutant Escherichia coli dihydroorotases: a flexible loop stabilizes the transition state (PMID 17711307).
  N-Carbamoyl-L-aspartate => H2O + L-Dihydroorotate; cofactor Zn2+; rate law Michaelis-Menten; recombinant; 30 °C; concentration(N-Carbamoyl-L-aspartate) 0.00025 to 0.02 M, kcat/Km(N-Carbamoyl-L-aspartate) 1.2e+05 M^-1 s^-1, kcat 181.1 ± 3.3 s^-1, Km(N-Carbamoyl-L-aspartate) 0.0015 ± 0.0001 M
  N-Carbamoyl-L-aspartate => H2O + L-Dihydroorotate; cofactor Zn2+
  N-Carbamoyl-L-aspartate => L-Dihydroorotate + H2O; cofactor Zn2+
Homo sapiens: dihydroorotase (EC 3.5.2.3), CAD (P27708). Source: Structure, functional characterization, and evolution of the dihydroorotase domain of human CAD (PMID 24332717).
  L-Dihydroorotate + H2O => N-Carbamoyl-L-aspartate; cofactor Zn2+; recombinant; pH 8, 25 °C; concentration(L-Dihydroorotate) 3e-05 to 0.001 M, concentration(Zn2+) 2e-05 M, kcat 5.83 ± 0.1733 s^-1, concentration(unknown compound) 5e-07 to 3e-06 M, Km(L-Dihydroorotate) 2.78e-05 ± 4.1e-06 M
  N-Carbamoyl-L-aspartate => H2O + L-Dihydroorotate; cofactor Zn2+; recombinant; pH 5.5, 25 °C; concentration(Zn2+) 2e-05 M, Km(N-Carbamoyl-L-aspartate) 0.0002412 ± 5.37e-05 M, kcat 3.19 ± 0.04333 s^-1, concentration(unknown compound) 5e-07 to 3e-06 M, concentration(N-Carbamoyl-L-aspartate) 0.00014 to 0.036 M
Mesocricetus auratus: dihydroorotase (EC 3.5.2.3), CAD (P08955). Source: The dihydroorotase domain of the multifunctional protein CAD. Subunit structure, zinc content, and kinetics (PMID 2871022).
  H2O + L-Dihydroorotate => N-Carbamoyl-L-aspartate; tissue BHK-165-23 cell; cofactor Zn2+; rate law Michaelis-Menten; pH 7.7, 37 °C; concentration(unknown compound) 0.00028 mg/ml, Km(L-Dihydroorotate) 2.182e-05 ± 2.15e-06 M, concentration(L-Dihydroorotate) 0 to 7e-05 M, Vmax 6.717e-05 ± 2.667e-06 mol s^-1 g^-1, kcat 3.017 s^-1
  N-Carbamoyl-L-aspartate => H2O + L-Dihydroorotate; tissue BHK-165-23 cell; cofactor Zn2+; rate law Michaelis-Menten; pH 7.7, 37 °C; kcat 5.567 s^-1, concentration(N-Carbamoyl-L-aspartate) 0 to 0.0025 M, concentration(unknown compound) 0.0034 mg/ml, Vmax 0.0001237 ± 7.5e-06 mol s^-1 g^-1, Km(N-Carbamoyl-L-aspartate) 0.000631 ± 0.000122 M
Mesocricetus auratus: dihydroorotase (EC 3.5.2.3), CAD (P08955). Source: Catalytic synergy in the multifunctional protein that initiates pyrimidine biosynthesis in Syrian hamster cells (PMID 6108322).
  N-Carbamoyl-L-aspartate => L-Dihydroorotate + H2O; tissue BHK-165-23 cell; rate law Michaelis-Menten; pH 7.7, 37 °C; Km(N-Carbamoyl-L-aspartate) 0.000222 ± 4.3e-05 M, concentration(unknown compound) 0.0008 mg/ml, Keq 1.6e+06 M^-1, concentration(N-Carbamoyl-L-aspartate) 0.000125 to 0.002 M, Vmax 2.5e-05 ± 1.167e-06 mol s^-1 g^-1
  H2O + L-Dihydroorotate => N-Carbamoyl-L-aspartate; tissue BHK-165-23 cell; rate law Michaelis-Menten; pH 7.7, 37 °C; concentration(L-Dihydroorotate) 1e-06 to 3e-05 M, Km(L-Dihydroorotate) 7.38e-06 ± 1.02e-06 M, concentration(unknown compound) 0.0008 mg/ml, Vmax 2.533e-05 ± 1.5e-06 mol s^-1 g^-1
  N-Carbamoyl-L-aspartate => L-Dihydroorotate + H2O; tissue BHK-165-23 cell
Mus musculus: dihydroorotase (EC 3.5.2.3), Cad (B2RQC6). Source: Interconversion of carbamayl-L-aspartate and L-dihydroorotate by dihydroorotase from mouse Ehrlich ascites carcinoma (PMID 40997).
  N-Carbamoyl-L-aspartate => L-Dihydroorotate + H2O; tissue Ehrlich ascites tumor cell
Mus musculus: dihydroorotase (EC 3.5.2.3), Cad (B2RQC6). Source: The effects of pH and inhibitors upon the catalytic activity of the dihydroorotase of multienzymatic protein pyr1-3 from mouse Ehrlich ascites carcinoma (PMID 6102565).
  N-Carbamoyl-L-aspartate => H2O + L-Dihydroorotate; tissue Ehrlich ascites tumor cell; cofactor Zn2+; rate law Michaelis-Menten; pH 7.27, 37 °C; Km(N-Carbamoyl-L-aspartate) 0.000205 M, concentration(unknown compound) 0.0056 mg/ml, concentration(N-Carbamoyl-L-aspartate) 0 to 0.0004 M
  H2O + L-Dihydroorotate => N-Carbamoyl-L-aspartate; tissue Ehrlich ascites tumor cell; cofactor Zn2+; rate law Michaelis-Menten; pH 7.27, 37 °C; concentration(L-Dihydroorotate) 0 to 1e-05 M, concentration(unknown compound) 0.0056 mg/ml, Km(L-Dihydroorotate) 3.9e-06 M
  N-Carbamoyl-L-aspartate => H2O + L-Dihydroorotate; tissue Ehrlich ascites tumor cell; inhibited by Orotate; cofactor Zn2+; rate law Competitive inhibition; pH 7.27, 37 °C; concentration(N-Carbamoyl-L-aspartate) 0.0004 M, Ki(Orotate) 0.00017 M, concentration(unknown compound) 0.0112 mg/ml, concentration(Orotate) 0 to 0.00125 M
  N-Carbamoyl-L-aspartate => H2O + L-Dihydroorotate; tissue Ehrlich ascites tumor cell; inhibited by 5-Fluoroorotate; cofactor Zn2+; rate law Inhibition; pH 7.27, 37 °C; Ki(5-Fluoroorotate) 2.4e-05 M, concentration(unknown compound) 0.0056 mg/ml, concentration(N-Carbamoyl-L-aspartate) 0.0004 M
  N-Carbamoyl-L-aspartate => H2O + L-Dihydroorotate; tissue Ehrlich ascites tumor cell; inhibited by 5-Aminoorotate; cofactor Zn2+; rate law Inhibition; pH 7.27, 37 °C; Ki(5-Aminoorotate) 2.8e-05 M, concentration(N-Carbamoyl-L-aspartate) 0.0004 M, concentration(unknown compound) 0.0056 mg/ml
  N-Carbamoyl-L-aspartate => H2O + L-Dihydroorotate; tissue Ehrlich ascites tumor cell; inhibited by 5-Methylorotate; cofactor Zn2+; rate law Inhibition; pH 7.27, 37 °C; concentration(unknown compound) 0.0056 mg/ml, concentration(N-Carbamoyl-L-aspartate) 0.0004 M, Ki(5-Methylorotate) 3.6e-05 M
  N-Carbamoyl-L-aspartate => H2O + L-Dihydroorotate; tissue Ehrlich ascites tumor cell; inhibited by 5-Bromoorotate; cofactor Zn2+; rate law Inhibition; pH 7.27, 37 °C; Ki(5-Bromoorotate) 4.6e-05 M, concentration(N-Carbamoyl-L-aspartate) 0.0004 M, concentration(unknown compound) 0.0056 mg/ml
  N-Carbamoyl-L-aspartate => H2O + L-Dihydroorotate; tissue Ehrlich ascites tumor cell; inhibited by 5-Iodoorotate; cofactor Zn2+; rate law Inhibition; pH 7.27, 37 °C; Ki(5-Iodoorotate) 0.000312 M, concentration(unknown compound) 0.0056 mg/ml, concentration(N-Carbamoyl-L-aspartate) 0.0004 M
  L-Dihydroorotate + H2O => N-Carbamoyl-L-aspartate; tissue Ehrlich ascites tumor cell; inhibited by Orotate; cofactor Zn2+; rate law Competitive inhibition; pH 7.27, 37 °C; concentration(L-Dihydroorotate) 1e-05 M, Ki(Orotate) 9.6e-06 M, concentration(unknown compound) 0.00356 mg/ml, concentration(Orotate) 0 to 0.00075 M
  H2O + L-Dihydroorotate => N-Carbamoyl-L-aspartate; tissue Ehrlich ascites tumor cell; inhibited by 5-Fluoroorotate; cofactor Zn2+; rate law Inhibition; pH 7.27, 37 °C; concentration(L-Dihydroorotate) 1e-05 M, Ki(5-Fluoroorotate) 6e-06 M, concentration(unknown compound) 0.0056 mg/ml
  L-Dihydroorotate + H2O => N-Carbamoyl-L-aspartate; tissue Ehrlich ascites tumor cell; inhibited by 5-Aminoorotate; cofactor Zn2+; rate law Inhibition; pH 7.27, 37 °C; Ki(5-Aminoorotate) 6e-06 M, concentration(unknown compound) 0.0056 mg/ml, concentration(L-Dihydroorotate) 1e-05 M
  L-Dihydroorotate + H2O => N-Carbamoyl-L-aspartate; tissue Ehrlich ascites tumor cell; inhibited by 5-Methylorotate; cofactor Zn2+; rate law Inhibition; pH 7.27, 37 °C; concentration(L-Dihydroorotate) 1e-05 M, Ki(5-Methylorotate) 6.6e-06 M, concentration(unknown compound) 0.0056 mg/ml
  H2O + L-Dihydroorotate => N-Carbamoyl-L-aspartate; tissue Ehrlich ascites tumor cell; inhibited by 5-Bromoorotate; cofactor Zn2+; rate law Inhibition; pH 7.27, 37 °C; concentration(L-Dihydroorotate) 1e-05 M, concentration(unknown compound) 0.0056 mg/ml, Ki(5-Bromoorotate) 2e-05 M
  H2O + L-Dihydroorotate => N-Carbamoyl-L-aspartate; tissue Ehrlich ascites tumor cell; inhibited by 5-Iodoorotate; cofactor Zn2+; rate law Inhibition; pH 7.27, 37 °C; concentration(L-Dihydroorotate) 1e-05 M, Ki(5-Iodoorotate) 5.4e-05 M, concentration(unknown compound) 0.0056 mg/ml
  N-Carbamoyl-L-aspartate => H2O + L-Dihydroorotate; tissue Ehrlich ascites tumor cell; cofactor Zn2+; rate law Michaelis-Menten; pH 7, 37 °C; Km(N-Carbamoyl-L-aspartate) 0.0001 M, concentration(unknown compound) 0.008 mg/ml
  N-Carbamoyl-L-aspartate => L-Dihydroorotate + H2O; tissue Ehrlich ascites tumor cell; cofactor Zn2+; rate law Michaelis-Menten; pH 8.3, 37 °C; Km(N-Carbamoyl-L-aspartate) 0.01 M, concentration(unknown compound) 0.008 mg/ml
  N-Carbamoyl-L-aspartate => H2O + L-Dihydroorotate; tissue Ehrlich ascites tumor cell; cofactor Zn2+; rate law Michaelis-Menten; pH 6, 37 °C; concentration(unknown compound) 0.008 mg/ml, Km(N-Carbamoyl-L-aspartate) 3e-05 M
  L-Dihydroorotate + H2O => N-Carbamoyl-L-aspartate; tissue Ehrlich ascites tumor cell; cofactor Zn2+; rate law Michaelis-Menten; pH 7.3, 37 °C; Km(L-Dihydroorotate) 3.8e-06 M, concentration(unknown compound) 0.008 mg/ml
  L-Dihydroorotate + H2O => N-Carbamoyl-L-aspartate; tissue Ehrlich ascites tumor cell; cofactor Zn2+; rate law Michaelis-Menten; pH 5, 37 °C; concentration(unknown compound) 0.008 mg/ml, Km(L-Dihydroorotate) 0.00014 M
  N-Carbamoyl-L-aspartate => L-Dihydroorotate + H2O; tissue Ehrlich ascites tumor cell; cofactor Zn2+; rate law Michaelis-Menten; pH 7.33, 37 °C; Km(N-Carbamoyl-L-aspartate) 0.000247 M
  N-Carbamoyl-L-aspartate => H2O + L-Dihydroorotate; tissue Ehrlich ascites tumor cell; inhibited by Orotate; cofactor Zn2+; rate law Competitive inhibition; pH 7.27, 37 °C; concentration(N-Carbamoyl-L-aspartate) 0.0004 M, Ki(Orotate) 0.000107 M, concentration(unknown compound) 0.0056 mg/ml, concentration(Orotate) 0 to 0.00125 M
  L-Dihydroorotate + H2O => N-Carbamoyl-L-aspartate; tissue Ehrlich ascites tumor cell; inhibited by Orotate; cofactor Zn2+; rate law Competitive inhibition; pH 7.27, 37 °C; Ki(Orotate) 1.4e-05 M, concentration(L-Dihydroorotate) 1e-05 M, concentration(Orotate) 0 to 0.00075 M, concentration(unknown compound) 0.0056 mg/ml